Organism: Pseudomonas fluorescens (strain SBW25)

Member: Phosphatidylglycerol--prolipoprotein diacylglyceryl transferase, gene lgt (PFLU_5816), UniProt C3K3Q9, EC 2.5.1.145
  L-cysteinyl-[prolipoprotein] + a 1,2-diacyl-sn-glycero-3-phospho-(1'-sn-glycerol) = an S-1,2-diacyl-sn-glyceryl-L-cysteinyl-[prolipoprotein] + sn-glycerol 1-phosphate + H(+) [RHEA:56712]
  Location: Cell inner membrane; Multi-pass membrane protein
  Function: Catalyzes the transfer of the diacylglyceryl group from phosphatidylglycerol to the sulfhydryl group of the N-terminal cysteine of a prolipoprotein, the first step in the formation of mature lipoproteins.
  Evidence for the pathway: by sequence model

Pathway: lipoprotein biosynthesis (diacylglyceryl transfer) (protein modification) in Pseudomonas fluorescens (strain SBW25).
